MNXR122363: RXN-8533.c

Reaction: dehydroabietadiene-diol (MNXM11313) = dehydroabietadienal (MNXM734770) + H2O (WATER)
Mass and charge balanced.
Compounds:
- dehydroabietadiene-diol (MNXM11313; metacycM:CPD-8723), C20H30O2, charge 0, SMILES CC(C)C1=CC=C2C(=C1)CCC1[C@](C)(C(O)O)CCC[C@]21C
- dehydroabietadienal (MNXM734770; metacycM:CPD-8724), C20H28O, charge 0, SMILES CC(C)C1=CC=C2C(=C1)CCC1[C@](C)(C=O)CCC[C@]21C
- H2O (WATER; mnx:WATER), H2O, charge 0, SMILES [H]O[H]

The same reaction in each source database:
- MetaCyc RXN-8533: dehydroabietadiene-diol => dehydroabietadienal + H2O
- ModelSEED rxn24989 (RXN-8533.c): dehydroabietadiene-diol = H2O + dehydroabietadienal
